Organism: Psychrobacter sp. (strain PRwf-1)

Sub-pathway: isopentenyl diphosphate from 1-deoxy-D-xylulose 5-phosphate
Step 1 of 6: 1-deoxy-D-xylulose 5-phosphate reductoisomerase, gene dxr (PsycPRwf_1798), UniProt A5WGE7, EC 1.1.1.267
  1-deoxy-D-xylulose 5-phosphate + NADPH + H(+) => 2-C-methyl-D-erythritol 4-phosphate + NADP(+) [RHEA:13717]
  Cofactors: Mg(2+), Mn(2+)
  Function: Catalyzes the NADPH-dependent rearrangement and reduction of 1-deoxy-D-xylulose-5-phosphate (DXP) to 2-C-methyl-D-erythritol 4-phosphate (MEP).
  Evidence for the pathway: by sequence model
Step 3 of 6: 4-diphosphocytidyl-2-C-methyl-D-erythritol kinase, gene ispE (PsycPRwf_2104), UniProt A5WHA3, EC 2.7.1.148
  4-CDP-2-C-methyl-D-erythritol + ATP = 4-CDP-2-C-methyl-D-erythritol 2-phosphate + ADP + H(+) [RHEA:18437]
  Evidence for the pathway: by sequence model
Step 6 of 6: 4-hydroxy-3-methylbut-2-enyl diphosphate reductase, gene ispH (PsycPRwf_0578), UniProt A5WCZ2, EC 1.17.7.4
  isopentenyl diphosphate + 2 oxidized [2Fe-2S]-[ferredoxin] + H2O = (2E)-4-hydroxy-3-methylbut-2-enyl diphosphate + 2 reduced [2Fe-2S]-[ferredoxin] + 2 H(+) [RHEA:24488]
  dimethylallyl diphosphate + 2 oxidized [2Fe-2S]-[ferredoxin] + H2O = (2E)-4-hydroxy-3-methylbut-2-enyl diphosphate + 2 reduced [2Fe-2S]-[ferredoxin] + 2 H(+) [RHEA:24825]
  Cofactors: [4Fe-4S] cluster
  Evidence for the pathway: by sequence model

Pathway: isopentenyl diphosphate biosynthesis via DXP pathway (isoprenoid biosynthesis) in Psychrobacter sp. (strain PRwf-1).
